# 2,2'-Disulfonyl azobenzene
KEGG compound C20938

## Properties
  Formula: C12H10N2O6S2
  Exact mass: 341.9980
  Mol weight: 342.35

## Reactions
  Reactive Blue 5 + 2 Hydrogen peroxide <=> Phthalate + 2,2'-Disulfonyl azobenzene + 3-[(4-Amino-6-chloro-1,3,5-triazin-2-yl)amino]benzenesulfonate + 2 H2O (R10915, EC 1.11.1.19)

## Cross-references
  PubChem: 254741400
